Heme O biosynthesis in Coxiella burnetii (strain Dugway 5J108-111)

Class: Porphyrin-containing compound metabolism

Sub-pathway: heme O from protoheme
Step 1 of 1: Protoheme IX farnesyltransferase, gene cyoE (CBUD_1051), UniProt A9KCC9, EC 2.5.1.141
  heme b + (2E,6E)-farnesyl diphosphate + H2O = Fe(II)-heme o + diphosphate [RHEA:28070]
  Location: Cell inner membrane; Multi-pass membrane protein
  Function: Converts heme B (protoheme IX) to heme O by substitution of the vinyl group on carbon 2 of heme B porphyrin ring with a hydroxyethyl farnesyl side group.
  Evidence for the pathway: by sequence model
